Regulon: SahR regulon
Species: Pseudomonas entomophila L48
Database: RegPrecise 3
Biological process: Methionine metabolism
Effector: S-adenosylhomocysteine
Regulator family: ArsR
Regulator locus tag: PSEEN5025
Regulog: SahR - Pseudomonadaceae
Regulator type: Transcription factor
Regulation mode: repressor
Size: 2 genes in 1 operons
Method: comparative genomics reconstruction; positions are relative to the first gene's start codon

Regulated operons:
Operon sahR-metK
  Site: ATATCAAAACTTTTTGATAT at -62 (score 7.2)
  sahR (PSEEN5025): Transcriptional regulator of methionine metabolism, ArsR family
  metK (PSEEN5026): S-adenosylmethionine synthetase (EC 2.5.1.6)
